Glycogen degradation in Citrobacter koseri (strain ATCC BAA-895 / CDC 4225-83 / SGSC4696)

Class: Glycan degradation

Member: Glycogen debranching enzyme, gene glgX (CKO_04850), UniProt A8AQY2, EC 3.2.1.196
  Hydrolysis of (1->6)-alpha-D-glucosidic linkages to branches with degrees of polymerization of three or four glucose residues in limit dextrin.
  Function: Removes maltotriose and maltotetraose chains that are attached by 1,6-alpha-linkage to the limit dextrin main chain, generating a debranched limit dextrin.
  Evidence for the pathway: by sequence model
